Glycerophospholipid metabolism in Neisseria meningitidis serogroup C (strain 053442)

Class: Membrane lipid metabolism

Member: Glycerol-3-phosphate dehydrogenase [NAD(P)+], gene gpsA (NMCC_0126), UniProt A9M084, EC 1.1.1.94
  dihydroxyacetone phosphate + NADH + H(+) => sn-glycerol 3-phosphate + NAD(+) [RHEA:11092]
  dihydroxyacetone phosphate + NADPH + H(+) => sn-glycerol 3-phosphate + NADP(+) [RHEA:11096]
  Location: Cytoplasm
  Function: Catalyzes the reduction of the glycolytic intermediate dihydroxyacetone phosphate (DHAP) to sn-glycerol 3-phosphate (G3P), the key precursor for phospholipid synthesis.
  Evidence for the pathway: by sequence model
